Organism: Homo sapiens
Source: iPTMnet

Substrates (phosphorylation sites) (1):
- CTNNB1 (catenin beta 1): S45 (SIGNOR); PMID 12000790

Enzyme: CSNK1A1L (casein kinase 1 alpha 1 like)
